Hypothesis of how loss of Gamma-secretase function causes ferroptotic stress
Selective ferroptosis vulnerability due to familial Alzheimer’s disease presenilin mutations. Mark A. Greenough, et al. Cell Death Differ. 2022 Nov;29(11):2123-2136. PMC9613996, F5

a (1) Presenilins combine with other proteins of the γ-secretase complex to (2) cleave Notch-1, releasing the intracellular domain of Notch-1 (NICD). (3) NICD translocates to the nucleus and binds the co-activator, RBPJκ, to transcribe LRP8. (4) LRP8 is the neuronal receptor for the selenium transport protein, SELENOP. (5) Following internalization, SELENOP is degraded in the lysosome, releasing selenocysteine (Sec). Sec is decomposed to selenide by Sec lyase (SCLY), which is used to synthesize Sec-tRNA[Ser]Sec in a pathway involving selenophosphate synthetase 2 (SEPHS2), ultimately incorporating Sec into de novo translated Glutathione Peroxidase 4 (GPX4). (6) GPX4, which detoxifies lethal iron-catalyzed lipid hydroperoxides (LOOH), is a critical checkpoint in the ferroptosis pathway. Diminished GPX4 activity causes ferroptosis. Created with BioRender.com. b Model for ferroptosis causing AD. Brain iron levels rise needlessly but universally with aging. The burden of brain iron increases the chance of ferroptosis occurring, held in better check by wild type PS than mutant PS. As a result, neuroferroptosis commences at an earlier age in people expressing mutant PS (familial AD) than the typical age of onset of non-familial AD in people expressing wild type PS. The insert shows the canonical ferroptosis events: cytoplasmic Fe2+ reacts with polyunsaturated fatty acids (PUFAs) to generate lipid peroxides, which, beyond a certain threshold, can disrupt the cell membrane. PS mutations suppress the expression of GPX4, which is a major checkpoint enzyme that prevent lipid peroxide accumulation from reaching lethal levels.

Text mining of the figure suggests these Homo sapiens genes: NOTCH1, LRP8, MAML1, SELENOP, SCLY, GPX4, SEPHS2
Text mining of the figure suggests these Mus musculus genes: Notch1, Lrp8, Maml1, Selenop, Ps, Ad, Scly, Gpx4, Sephs2
